Automatic matches of the figure's words to Homo sapiens gene names (unchecked): PIK3CA, PIK3CB, PIK3CD, PIK3CG, PIK3R3, PIK3R4, PIK3R5, PIK3R6, PIK3R1, PIK3R2, AKT1, AKT2, AKT3, STUB1, FOXP3, PSMA1, PSMA2, PSMA3, PSMA4, PSMA5, PSMA6, PSMA7, PSMA8, PSMB1, PSMB10, PSMB2, PSMB3, PSMB4, PSMB5, PSMB6, PSMB7, PSMB8, PSMB9, PSMC1, PSMC2, PSMC3, PSMC4, PSMC5, PSMC6, PSMD1, PSMD10, PSMD11, PSMD12, PSMD13, PSMD14, PSMD2, PSMD3, PSMD4, PSMD5, PSMD6, PSMD7, PSMD8, PSMD9, PSME1, PSME2, PSME3, PSMF1, SEM1, USP5

Caption: Schematic diagram of cimetidine-induced degradation of tumoral FOXP3. Based on the results of this study, we concluded that cimetidine promoted STUB1-mediated ubiquitination/degradation of tumoral FOXP3 by activating PI3K/Akt pathway, leading to GC suppression. FOXP3, forkhead box protein 3; GC, gastric cancer.
Paper: Cimetidine promotes STUB1-mediated degradation of tumoral FOXP3 by activating PI3K-Akt pathway in gastric cancer. Lu Zhang, et al. Ann Transl Med. 2020 Oct;8(20):1304. PMC7661906, F7
Pathway figure: Cimetidine-induced degradation of tumoral FOXP3
